MalR regulon
Streptococcus pyogenes M1 GAS, RegPrecise 3

Biological process: Maltose utilization; Maltodextrin utilization
Effector: Maltose
Regulator family: LacI
Regulator locus tag: SPy1293
Regulog: MalR - Streptococcaceae
Regulator type: Transcription factor
Regulation mode: repressor
Size: 10 genes in 6 operons
Method: comparative genomics reconstruction; positions are relative to the first gene's start codon

Regulated operons:
- dexB. Site: TTGCGCAAACGATTGCACAA at -75 (score 5.8). Genes: dexB (SPy1973): Glucan 1,6-alpha-glucosidase (EC 3.2.1.70).
- ptsG-rgfB. Site: CAATGCAAGCGATTGCATCA at -103 (score 5.6). Genes: ptsG (SPy1986): PTS system glucose-specific EIICBA component (EC 2.7.1.69); rgfB (SPy1985): Exodeoxyribonuclease III (EC 3.1.11.2).
- malR. Site: TTATGCAACCGCTTGCAGAA at -207 (score 5.8). Genes: malR (SPy1293): Maltose utilization transcriptional regulator MalR, LacI family.
- pulA. Site: TCTTGCAAGCGCTTGCGCAA at -66 (score 5.2). Genes: pulA (SPy1972): Pullulanase (EC 3.2.1.41).
- malM-malP. Site: TTACGCAAGCGCTTGCGTTA at -58 (score 6). Genes: malM (SPy1292): 4-alpha-glucanotransferase (amylomaltase) (EC 2.4.1.25); malP (SPy1291): Maltodextrin phosphorylase (EC 2.4.1.1).
- malE-malF-malG. Site: TTCTGCAAGCGGTTGCATAA at -58 (score 6). Genes: malE (SPy1294): Maltose/maltodextrin ABC transporter, substrate-binding protein; malF (SPy1295): Maltose/maltodextrin ABC transporter, permease protein 1; malG (SPy1296): Maltose/maltodextrin ABC transporter, permease protein 2.
